LINC00299
Organism: Homo sapiens
Identifier: Q6ZSB3
Protein name: Putative uncharacterized protein encoded by LINC00299

Regulation collected from pathway and interaction resources:
FOXP3 (Forkhead box protein P3) regulates transcription of LINC00299 [HTRIdb; PMID 20554955]